Calcium
Cavia porcellus, Comparative Toxicogenomics Database, MeSH D002118

Interactions in context:
- CXCL1 protein results in increased abundance of Calcium (PMID 9430702)
- Pertussis Toxin inhibits the reaction [CXCL1 protein affects the localization of and affects the abundance of Calcium] (PMID 9430702)
- GNA11 protein inhibits the reaction [Pyrilamine results in decreased abundance of Calcium] (PMID 15192105)
- HRH1 protein affects the reaction [GNA11 protein inhibits the reaction [Pyrilamine results in decreased abundance of Calcium]] (PMID 15192105)
- Glyburide inhibits the reaction [[Lithocholic Acid binds to and results in increased activity of GPBAR1 protein] which results in decreased transport of Calcium] (PMID 20624794)
- Glyburide inhibits the reaction [[Taurochenodeoxycholic Acid binds to and results in increased activity of GPBAR1 protein] which results in decreased transport of Calcium] (PMID 20624794)
- KT 5720 inhibits the reaction [[Lithocholic Acid binds to and results in increased activity of GPBAR1 protein] which results in decreased transport of Calcium] (PMID 20624794)
- KT 5720 inhibits the reaction [[Taurochenodeoxycholic Acid binds to and results in increased activity of GPBAR1 protein] which results in decreased transport of Calcium] (PMID 20624794)
- [Lithocholic Acid binds to and results in increased activity of GPBAR1 protein] which results in decreased transport of Calcium (PMID 20624794)
- [Taurochenodeoxycholic Acid binds to and results in increased activity of GPBAR1 protein] which results in decreased transport of Calcium (PMID 20624794)
- Caffeine promotes the reaction [RYR2 protein results in increased abundance of Calcium] (PMID 18446524)
- TAC1 protein results in increased abundance of Calcium (PMID 20736509)

Effects on cell and tissue processes:
- [9-phenanthrol affects cellular calcium ion homeostasis] which results in decreased abundance of Calcium, in Urinary Bladder, Muscle, Smooth, Cells, Cultured, Intracellular Space (PMID 23302778)
- Calcium affects excitatory postsynaptic potential, in Ileum, Myocytes, Smooth Muscle (PMID 6259338)
